An enzyme

Reaction:
- (1) (S)-cis-N-methylcanadine + [reduced NADPH---hemoprotein reductase] + O2 = allocryptopine + [oxidized NADPH---hemoprotein reductase] + H2O
- (2) (S)-cis-N-methylstylopine + [reduced NADPH---hemoprotein reductase] + O2 = protopine + [oxidized NADPH---hemoprotein reductase] + H2O

Reactions in KEGG:
- (S)-cis-N-Methylcanadine + [Reduced NADPH---hemoprotein reductase] + Oxygen <=> Allocryptopine + [Oxidized NADPH---hemoprotein reductase] + H2O (R03842)
- (S)-cis-N-Methylstylopine + [Reduced NADPH---hemoprotein reductase] + Oxygen <=> Protopine + [Oxidized NADPH---hemoprotein reductase] + H2O (R04700)

Substrates:
- (S)-cis-N-methylcanadine; [reduced NADPH---hemoprotein reductase]; O2; (S)-cis-N-methylstylopine

Products:
- allocryptopine; [oxidized NADPH---hemoprotein reductase]; H2O; protopine

Pathways:
- Isoquinoline alkaloid biosynthesis (map00950)
- Metabolic pathways (map01100)
- Biosynthesis of secondary metabolites (map01110)

This enzyme is methyltetrahydroprotoberberine 14-monooxygenase.
EC 1.14.14.97
Class: Oxidoreductases > Acting on paired donors, with incorporation or reduction of molecular oxygen > With reduced flavin or flavoprotein as one donor, and incorporation of one atom of oxygen into the other donor
Systematic name: (S)-cis-N-methylcanadine,[reduced NADPH---hemoprotein reductase]:oxygen oxidoreductase (14-hydroxylating)
Also called: methyltetrahydroprotoberberine 14-hydroxylase; (S)-cis-N-methyltetrahydroberberine 14-monooxygenase; (S)-cis-N-methyltetrahydroprotoberberine-14-hydroxylase; CYP82N4 (gene name); (S)-N-methylcanadine,[reduced NADPH---hemoprotein reductase]:oxygen oxidoreductase (14-hydroxylating); (S)-cis-N-methylstylopine 14-hydroxylase

Comment:
- A cytochrome P-450 (heme-thiolate) protein involved in the biosynthesis of isoquinoline alkaloids in plants. It also hydroxylates (S)-cis-N-methyltetrahydrothalifendine, and (S)-cis-N-methyltetrahydropalmatine.

Orthologs:
- methyltetrahydroprotoberberine 14-monooxygenase (CYP82N4, K21692)

History:
- EC 1.14.14.97 created 1990 as EC 1.14.13.37, transferred 2018 to EC 1.14.14.97, modified 2023

References:
- Rueffer M and Zenk MH. Enzymatic formation of protopines by a microsomal cytochrome-P-450 system of Corydalis vaginans. Tetrahedron Lett 28:5307-5310 (1987)
- Beaudoin GA and Facchini PJ. Isolation and characterization of a cDNA encoding (S)-cis-N-methylstylopine 14-hydroxylase from opium poppy, a key enzyme in sanguinarine biosynthesis. Biochem Biophys Res Commun 431:597-603 (2013) PMID:23313486
